NT5C3A (Homo sapiens): relations recorded in Comparative Toxicogenomics Database
This database curates links between chemicals and genes. Its gene-to-gene pairs are inferred by rule, often only because both genes are linked to the same chemical, so the cited papers may not show a direct effect.

NT5C3A has its expression controlled by IFNA1 [PMID 20370541]; IFNA13 [PMID 20370541].
NT5C3A has its state changed by AQP7 [PMID 11972053, 32406909]; AQP9 [PMID 11972053, 19341753, 32406909]; AS3MT [PMID 28537708, 32406909]; CTSL [PMID 23968587, 32406909]; GSTO1 [PMID 16930657, 32406909]; PNP [PMID 12928150, 19248796, 32406909]; SLCO1B1 [PMID 16479312, 32406909].
NT5C3A is affected by Lactic Acid [PMID 30851411]; N(alpha)-methyl-L-tryptophan [PMID 31054353]; acrolein [PMID 32699268]; aflatoxin B1 [PMID 27153756]; aflatoxin M1 [PMID 30928695]; all-trans-retinoic acid [PMID 33167477]; alpha-pinene [PMID 32699268]; arsenite(3-) [PMID 32406909]; benzo[a]pyrene [PMID 27901495]; cadmium dichloride [PMID 26472689]; cyclosporin A [PMID 25562108]; dicrotophos [PMID 28302478]; ivermectin [PMID 32959892]; lead(0) [PMID 16672222]; nickel sulfate [PMID 16780908]; ozone [PMID 32699268]; perfluorohexanesulfonic acid [PMID 25812627]; perfluorooctane-1-sulfonic acid [PMID 25812627]; perfluorooctanoic acid [PMID 25812627, 26879310]; potassium chromate [PMID 22714537]; temozolomide [PMID 31758290]; tunicamycin [PMID 29453283]; valproic acid [PMID 29154799]; volatile organic compound [PMID 32699268]; zidovudine [PMID 20370541].
NT5C3A is in a complex with G3BP1.